JWS Online model hong1


The SBML for this model was obtained from the BioModels database (BioModels ID: BIOMD0000000216). Biomodels notes: The figure 2C of the reference publication is reproduced. To reproduce figure 2C, the following initial conditions were used (as per the authors suggestion). This is different from that of the model. M=1.35; CP=0.039; CP2=0.088; TF=0.06; IC=0.44 (TFtot=0.5 & IC=TFtot-TF). JWS Online curation: This model was curated by reproducing the figures as described in the BioModels Notes.

Minimum criteria for DNA damage-induced phase advances in circadian rhythms.

  • Christian I Hong
  • Judit Zámborszky
  • Attila Csikász-Nagy
PLoS Comput. Biol. 2009; 5 (5):
Abstract
Robust oscillatory behaviors are common features of circadian and cell cycle rhythms. These cyclic processes, however, behave distinctively in terms of their periods and phases in response to external influences such as light, temperature, nutrients, etc. Nevertheless, several links have been found between these two oscillators. Cell division cycles gated by the circadian clock have been observed since the late 1950s. On the other hand, ionizing radiation (IR) treatments cause cells to undergo a DNA damage response, which leads to phase shifts (mostly advances) in circadian rhythms. Circadian gating of the cell cycle can be attributed to the cell cycle inhibitor kinase Wee1 (which is regulated by the heterodimeric circadian clock transcription factor, BMAL1/CLK), and possibly in conjunction with other cell cycle components that are known to be regulated by the circadian clock (i.e., c-Myc and cyclin D1). It has also been shown that DNA damage-induced activation of the cell cycle regulator, Chk2, leads to phosphorylation and destruction of a circadian clock component (i.e., PER1 in Mus or FRQ in Neurospora crassa). However, the molecular mechanism underlying how DNA damage causes predominantly phase advances in the circadian clock remains unknown. In order to address this question, we employ mathematical modeling to simulate different phase response curves (PRCs) from either dexamethasone (Dex) or IR treatment experiments. Dex is known to synchronize circadian rhythms in cell culture and may generate both phase advances and delays. We observe unique phase responses with minimum delays of the circadian clock upon DNA damage when two criteria are met: (1) existence of an autocatalytic positive feedback mechanism in addition to the time-delayed negative feedback loop in the clock system and (2) Chk2-dependent phosphorylation and degradation of PERs that are not bound to BMAL1/CLK.

Compartments (id, dimensions, size)
system system 3.0 1.0
Species (id, initial quantity, compartment)
CP Monomer clock proteins (PER) system (system)
CP2 Dimer form of clock proteins (PER/PER) system (system)
M Messenger RNA of the clock proteins (Per mRNA) system (system)
TF Transcription factor (BMAL1/CLK) system (system)

CP = initialValue_CP
CP2 = initialValue_CP2
M = initialValue_M
TF = initialValue_TF
Reactions (id, equation, then rate law)
r1 r1 ∅ > M

system * function_4_r1
r10 r10 ∅ > TF + CP2

system * kicd * IC
r11 r11 CP2 > ∅

system * kcp2d * CP2
r12 r12 TF + CP2 > ∅

system * kica * CP2 * TF
r13 r13 CP2 > ∅

system * function_4_r13
r14 r14 CP2 > ∅

system * chk2 * CP2
r15 r15 ∅ > TF

system * kcp2d * IC
r16 r16 ∅ > TF

system * chk2c * IC
r17 r17 ∅ > TF

system * function_4_r17
r2 r2 ∅ > M

system * function_4_r2
r3 r3 M > ∅

system * kmd * M
r4 r4 ∅ > CP

system * function_1
r5 r5 CP > ∅

system * kcpd * CP
r6 r6 {2.0}CP > CP2

system * ka * pow(CP, 2)
r7 r7 CP2 > {2.0}CP

system * kd * CP2
r8 r8 CP > ∅

system * function_4_r8
r9 r9 CP > ∅

system * chk2 * CP

Global parameters

Id Value
CPtot 0.0
Dex 0.0
IC 0.0
ICtot 1.0
IR_pulse_duration 2.0
J 0.3
Jp 0.05
TFtot 0.5
chk2 0.0
chk2ToggleOnOff 1.0
chk2_value 0.25
chk2c 0.0
chk2c_value 0.1
chk2pulseactive 1.0
chk2pulseactive_elim 1.0
chk2pulseactive_elim_elim 0.0
chk2pulseonoff 0.0
function_1 0.0
function_4_r1 0.0
function_4_r13 0.0
function_4_r17 0.0
function_4_r2 0.0
function_4_r8 0.0
initialValue_CP 0.039
initialValue_CP2 0.088
initialValue_M 1.35
initialValue_TF 0.06
ka 100.0
kcp2d 0.0525
kcpd 0.525
kcps 0.5
kd 0.01
kica 20.0
kicd 0.01
kmd 0.1
kms 1.0
kp1 10.0
kp2 0.1
n 2.0
trigOFFtime 0.0
trigONtime 4.0

Local parameters

Id Value Reaction

Assignment rules

IC = TFtot - TF
function_1 = kcps * M
function_4_r17 = kp2 * IC / (Jp + CP + 2.0 * CP2 + 2.0 * IC) / system
function_4_r2 = kms * pow(TF, n) / (pow(J, n) + pow(TF, n)) / system
chk2pulseonoff = chk2pulseactive - (chk2pulseactive_elim_elim + chk2pulseactive_elim)
function_4_r8 = kp1 * CP / (Jp + CP + 2.0 * CP2 + 2.0 * IC) / system
function_4_r13 = kp2 * CP2 / (Jp + CP + 2.0 * CP2 + 2.0 * IC) / system
function_4_r1 = Dex / system
CPtot = CP + 2.0 * CP2 + 2.0 * IC
trigOFFtime = trigONtime + IR_pulse_duration
chk2c = chk2ToggleOnOff*(chk2pulseonoff * (chk2c_value / IR_pulse_duration))
chk2 = chk2ToggleOnOff*(chk2pulseonoff * (chk2_value / IR_pulse_duration))

Rate rules

Algebraic rules

Trigger Assignments
geq(time, trigONtime) chk2pulseactive_elim = 0
geq(time, trigOFFtime) chk2pulseactive_elim_elim = 1